ALG10B (Homo sapiens): relations recorded in Comparative Toxicogenomics Database
This database curates links between chemicals and genes. Its gene-to-gene pairs are inferred by rule, often only because both genes are linked to the same chemical, so the cited papers may not show a direct effect.

ALG10B has its expression controlled by NOG [PMID 27188386].
ALG10B is affected by N(alpha)-methyl-L-tryptophan [PMID 31054353]; aflatoxin B1 [PMID 27153756]; butanal [PMID 26079696]; cadmium dichloride [PMID 26472689]; calcitriol [PMID 21592394]; cisplatin [PMID 27392435]; dorsomorphin [PMID 27188386]; ethyl methanesulfonate [PMID 23649840]; methyl methanesulfonate [PMID 23649840]; methylmercury chloride [PMID 28001369]; phenylmercury acetate [PMID 26272509, 27188386]; sulforaphane [PMID 31838189]; testosterone [PMID 21592394]; valproic acid [PMID 23179753, 24383497, 26272509, 27188386, 28001369, 29154799].